UCHL5 (ubiquitin carboxyl-terminal hydrolase L5)
Signalling relations curated in SPIKE. Organism: Homo sapiens.

Member of: UCHLs (family); INO80 (complex)
Upstream: ADRM1 activates (+) UCHL5 by physical interaction [Yao 2008, PMID 18922472]
Downstream: UCHL5 activates (+) TGFBR1 by deubiqitination [Wicks 2006, PMID 17052192]
Interacts with: EIF1B (Y2H) [PMID 17145710]; ADRM1 (IP) [PMID 16713569, 16990800]; PSMD8 (IP) [PMID 16189514]; PSMD2 (IP) [PMID 16990800]; PSMD4 [PMID 17139257]; SMAD7 [PMID 17052192]; PSMA6 (IP) [PMID 16990800]